MNXR206696: reaction in the MetaNetX namespace

Reaction: 3(S),6(R)-dihydroxy-tetradec-8Z-enoate = 6(R)-hydroxy-tetradeca-2E,8Z-dienoate + H2O
Mass and charge balanced.
Compounds:
- 3(S),6(R)-dihydroxy-tetradec-8Z-enoate (MNXM1560373; vmhM:CE5305), C14H25O4, charge -1, SMILES CCCCC/C=C\C[C@H](O)CCC(O)CC(=O)[O-]
- 6(R)-hydroxy-tetradeca-2E,8Z-dienoate (MNXM1560376; vmhM:CE5312), C14H23O3, charge -1, SMILES CCCCC/C=C\C[C@H](O)CC/C=C/C(=O)[O-]
- H2O (WATER; mnx:WATER), H2O, charge 0, SMILES [H]O[H]

The same reaction in each source database:
- VMH RE3390M: Water + 6(R)-hydroxy-tetradeca-2E,8Z-dienoate => 3(S),6(R)-dihydroxy-tetradec-8Z-enoate
